USF2 (upstream transcription factor 2, c-fos interacting)
Homo sapiens, CollecTRI

Content: signed transcription factor to target gene interactions collected from curated and text-mined resources

Activated targets (46):
- AGTRAP (angiotensin II receptor associated protein): ExTRI, NTNU curated; PMID 23653383
- APOA5 (apolipoprotein A5): ExTRI, TRRUST; PMID 15684402, 15941710, 18572192
- CXCR4 (C-X-C motif chemokine receptor 4): TRRUST; PMID 10229837
- PF4 (platelet factor 4): ExTRI, TRRUST; PMID 15187018
- RORC (RAR related orphan receptor C): ExTRI, NTNU curated; PMID 22891280
- APC (APC regulator of Wnt signaling pathway): ExTRI, GEREDB, TRRUST; PMID 11241666
- IGF2R (insulin like growth factor 2 receptor): ExTRI, TRRUST; PMID 12857727
- DCK (deoxycytidine kinase): ExTRI, HTRI, NTNU curated; PMID 14514691
- APOA2 (apolipoprotein A2): ExTRI, GEREDB, NTNU curated, TRRUST; PMID 12959642, 9880489
- PIGR (polymeric immunoglobulin receptor): ExTRI, GEREDB, NTNU curated, TRRUST; PMID 14644095, 15864740, 9756509
- ALB (albumin): NTNU curated; PMID 8076602
- GK (glycerol kinase): ExTRI, NTNU curated; PMID 15134337
- AGT (angiotensinogen): ExTRI, NTNU curated; PMID 18802024, 22547438
- PDLIM7 (PDZ and LIM domain 7): ExTRI, NTNU curated; PMID 10074148
- CTSD (cathepsin D): SIGNOR, TRRUST; PMID 9731700
- NR5A1 (nuclear receptor subfamily 5 group A member 1): ExTRI, NTNU curated, TRRUST; PMID 18165439, 21734262
- ATP5F1A (ATP synthase F1 subunit alpha): GEREDB, TRRUST; PMID 10434034, 9099698
- AVP (arginine vasopressin): ExTRI, GEREDB, TFactS; PMID 15856526
- CD40LG (CD40 ligand): TRRUST; PMID 12663664
- HOXB4 (homeobox B4): DoRothEA-A, ExTRI, HTRI, TRRUST; PMID 11085749, 12791656
- FMR1 (fragile X messenger ribonucleoprotein 1): ExTRI, SIGNOR, TRRUST; PMID 11058604, 15175277, 18782566
- ALX3 (ALX homeobox 3): ExTRI, NTNU curated; PMID 23181698
- SLC19A1 (solute carrier family 19 member 1): TRRUST; PMID 15214842
- REN (renin): GEREDB; PMID 19004931
- CXCR2 (C-X-C motif chemokine receptor 2): TRRUST; PMID 10229837
- B2M (beta-2-microglobulin): GEREDB, SIGNOR, TRRUST; PMID 12480693
- TOP3A (DNA topoisomerase III alpha): ExTRI, TRRUST; PMID 11557042
- GCK (glucokinase): GEREDB; PMID 15134337
- CALCA (calcitonin related polypeptide alpha): ExTRI, GEREDB; PMID 18167349
- TERT (telomerase reverse transcriptase): DoRothEA-A, ExTRI, HTRI, TRRUST; PMID 12044867, 12941894, 12970752, 19047367
- THBS1 (thrombospondin 1): ExTRI, TRRUST; PMID 15184388, 20410211
- MYH9 (myosin heavy chain 9): SIGNOR, TRRUST; PMID 11467950
- PKLR (pyruvate kinase L/R): ExTRI, NTNU curated, TRRUST; PMID 12087089, 7852331, 9252379
- TGFB1 (transforming growth factor beta 1): CytReg, ExTRI, TRRUST; PMID 14757763, 15184388, 15983197, 16488890
- RUNX2 (RUNX family transcription factor 2): ExTRI, GEREDB, NTNU curated; PMID 16786196
- P4HA1 (prolyl 4-hydroxylase subunit alpha 1): DoRothEA-A, HTRI, TRRUST; PMID 16488890
- FASN (fatty acid synthase): NTNU curated; PMID 9334210
- CD2 (CD2 molecule): TRRUST; PMID 7929376
- TGFB2 (transforming growth factor beta 2): CytReg, DoRothEA-A, GEREDB, HTRI, TRRUST; PMID 10567368, 11776974, 8943301
- CEACAM1 (CEA cell adhesion molecule 1): DoRothEA-A, HTRI, TRRUST; PMID 21050451, 8055923
- SPEG (striated muscle enriched protein kinase): ExTRI, NTNU curated; PMID 11606591
- HAMP (hepcidin antimicrobial peptide): ExTRI, GEREDB, NTNU curated; PMID 16629180, 18970934
- HMOX1 (heme oxygenase 1): DoRothEA-A, ExTRI, GEREDB, HTRI, TRRUST; PMID 15242350, 15833736, 18331200
- PDX1 (pancreatic and duodenal homeobox 1): TRRUST; PMID 10393088
- CEBPA (CCAAT enhancer binding protein alpha): NTNU curated; PMID 17239350, 8076602
- CEACAM5 (CEA cell adhesion molecule 5): TRRUST; PMID 7876096

Repressed targets (7):
- ASCL2 (achaete-scute family bHLH transcription factor 2): TRRUST; PMID 12917334
- CYP19A1 (cytochrome P450 family 19 subfamily A member 1): ExTRI, TRRUST; PMID 12917334, 18165439
- IL1B (interleukin 1 beta): ExTRI, NTNU curated; PMID 12225970
- NOS2 (nitric oxide synthase 2): ExTRI, NTNU curated; PMID 12225970
- PPARGC1A (PPARG coactivator 1 alpha): ExTRI, NTNU curated; PMID 19233164
- SERPINE1 (serpin family E member 1): ExTRI, GEREDB, NTNU curated; PMID 11313255, 16330554, 16622840, 19132220, 20626032
- SLC16A1 (solute carrier family 16 member 1): ExTRI, NTNU curated; PMID 15691871

Targets with no sign in the literature, counted as activated by default (62):
- ABCA1 (ATP binding cassette subfamily A member 1): ExTRI, NTNU curated, TRRUST; PMID 11839742, 11861672
- QRFP (pyroglutamylated RFamide peptide): ExTRI; PMID 15856526
- HINT1 (histidine triad nucleotide binding protein 1): ExTRI; PMID 18644867
- CYP1A2 (cytochrome P450 family 1 subfamily A member 2): DoRothEA-A, HTRI; PMID 12663044
- USF1 (upstream transcription factor 1): ExTRI; PMID 11075816, 12857727, 14669984, 19416648
- CTLA4 (cytotoxic T-lymphocyte associated protein 4): ExTRI; PMID 9731700
- CTSB (cathepsin B): DoRothEA-A, ExTRI, HTRI, NTNU curated, TRRUST; PMID 14669984, 15276216
- ACACA (acetyl-CoA carboxylase alpha): ExTRI; PMID 11583573
- KRAS (KRas proto-oncogene, GTPase): ExTRI; PMID 16061648
- FCER1A (Fc epsilon receptor Ia): TRRUST; PMID 11180124
- LGALS3BP (galectin 3 binding protein): ExTRI; PMID 17446190
- BRCA1 (BRCA1 DNA repair associated): TRRUST; PMID 14502648
- PTPN6 (protein tyrosine phosphatase non-receptor type 6): TRRUST; PMID 12071971
- USF2 (upstream transcription factor 2, c-fos interacting): ExTRI; PMID 11313255, 17955499, 20410211
- GCGR (glucagon receptor): ExTRI; PMID 11955627
- DPP4 (dipeptidyl peptidase 4): ExTRI; PMID 11111045
- COX5B (cytochrome c oxidase subunit 5B): ExTRI; PMID 11118624
- PRKG1 (protein kinase cGMP-dependent 1): ExTRI, NTNU curated; PMID 15741164
- AR (androgen receptor): HTRI; PMID 15042619
- CPT1B (carnitine palmitoyltransferase 1B): ExTRI, NTNU curated; PMID 19233164
- IFNA1 (interferon alpha 1): ExTRI; PMID 17446190
- FCER1G (Fc epsilon receptor Ig): ExTRI; PMID 11180124
- CD40 (CD40 molecule): ExTRI; PMID 12663664
- CDK4 (cyclin dependent kinase 4): HTRI; PMID 15208653
- CCND2 (cyclin D2): ExTRI, NTNU curated; PMID 14660677
- MT-ATP6 (mitochondrially encoded ATP synthase 6): NTNU curated; PMID 9840809
- CREBBP (CREB binding lysine acetyltransferase): ExTRI; PMID 11118624
- FSHR (follicle stimulating hormone receptor): ExTRI, NTNU curated; PMID 11075816, 15625767, 18566134, 21734262
- SHBG (sex hormone binding globulin): ExTRI, NTNU curated; PMID 15574421, 21734262
- HGF (hepatocyte growth factor): ExTRI; PMID 10851080
- MAPRE1 (microtubule associated protein RP/EB family member 1): ExTRI; PMID 23181698
- CBLIF (cobalamin binding intrinsic factor): ExTRI; PMID 10567368
- GATA4 (GATA binding protein 4): ExTRI; PMID 17021344
- TPO (thyroid peroxidase): ExTRI; PMID 18718100
- FCGRT (Fc gamma receptor and transporter): ExTRI; PMID 11180124, 12217383
- ASPH (aspartate beta-hydroxylase): TRRUST; PMID 19087304
- CHUK (component of inhibitor of nuclear factor kappa B kinase complex): ExTRI; PMID 15557322
- MAPRE2 (microtubule associated protein RP/EB family member 2): ExTRI; PMID 23181698
- SF1 (splicing factor 1): DoRothEA-A, HTRI, TRRUST; PMID 18165439
- PPARA (peroxisome proliferator activated receptor alpha): GEREDB; PMID 15912134
- PTGS2 (prostaglandin-endoperoxide synthase 2): DoRothEA-A, ExTRI, HTRI, NTNU curated, TRRUST; PMID 11967217, 12057991, 14660559, 17186551
- IL2 (interleukin 2): ExTRI; PMID 14660677
- EGFR (epidermal growth factor receptor): ExTRI; PMID 19132220
- FBP1 (fructose-bisphosphatase 1): TRRUST; PMID 11023824
- HIF1A (hypoxia inducible factor 1 subunit alpha): TRRUST; PMID 23991099
- TNFSF11 (TNF superfamily member 11): ExTRI; PMID 12663664
- TCN2 (transcobalamin 2): DoRothEA-A, HTRI, TRRUST; PMID 9774437
- POU2F1 (POU class 2 homeobox 1): NTNU curated, TRRUST; PMID 18845576
- HP (haptoglobin): ExTRI; PMID 18167349
- INS (insulin): ExTRI; PMID 17446190, 9334210
- IGF1 (insulin like growth factor 1): ExTRI; PMID 17446190
- TFAP4 (transcription factor AP-4): ExTRI; PMID 17239350
- EPAS1 (endothelial PAS domain protein 1): TRRUST; PMID 23991099
- SPP1 (secreted phosphoprotein 1): GEREDB; PMID 15557322
- PITX2 (paired like homeodomain 2): ExTRI; PMID 12614160
- PRKAR2B (protein kinase cAMP-dependent type II regulatory subunit beta): ExTRI, NTNU curated; PMID 12086590
- BRCA2 (BRCA2 DNA repair associated): ExTRI, NTNU curated, TRRUST; PMID 10557089
- NR2F2 (nuclear receptor subfamily 2 group F member 2): ExTRI; PMID 12614160
- CFTR (CF transmembrane conductance regulator): ExTRI, NTNU curated, TRRUST; PMID 23560079
- LIPC (lipase C, hepatic type): TRRUST; PMID 19416648
- HBB (hemoglobin subunit beta): ExTRI; PMID 12582249
- THRSP (thyroid hormone responsive): GEREDB; PMID 9268329
